Relations of Homo sapiens UBXN11 in Comparative Toxicogenomics Database, through Pathway Commons
This database curates links between chemicals and genes. Its gene-to-gene pairs are inferred by rule, often only because both genes are linked to the same chemical, so the cited papers may not show a direct effect.

UBXN11 is affected by Arsenic [PMID 25304211]; CGP 52608 [PMID 28238834]; N(alpha)-methyl-L-tryptophan [PMID 31054353]; acrylamide [PMID 32763439]; aflatoxin B1 [PMID 27153756, 30157460]; amiodarone [PMID 19774075]; benzo[a]pyrene [PMID 27901495]; bisphenol A [PMID 25181051, 31601247, 31715268]; cisplatin [PMID 27594783]; fulvestrant [PMID 31601247]; hydralazine [PMID 17183730]; paracetamol [PMID 29067470]; urethane [PMID 28818685]; valproic acid [PMID 17183730, 29154799].
UBXN11 is in a complex with RORA.